Caption: Increased sensitivity of mutant huntingtin striatal cells to glutamate and dopamine receptor activation involves enhanced Cdk5 activity. Hypothetical model to depict the link between neurotoxicity induced by dopamine and glutamate receptor activation and the Cdk5 pathway in HD. Enhanced activation of NMDAR and D1R induced by mutant huntingtin leads to deregulation of calcium homeostasis (; ; ; ). Increased intracellular calcium in turn leads to higher calpain activity that results in enhanced cleavage of p35 into p25 (). In addition, as our data demonstrate, activation of NMDAR may potentiate D1R-mediated phosphorylation of Cdk5 at Tyr15, which has been shown to regulate Cdk5-induced neurotoxicity (). The generation of p-Cdk5/p25 complexes implies Cdk5 hyperactivation that is responsible for the phosphorylation of new substrates such as tau protein. Now, hyperphosphorylation of tau in concert with unknown yet down-stream p25/Cdk5 effectors might contribute to striatal cell death and dysfunction and therefore to HD neuropathology. The model is supported by the capacity of roscovitine, a Cdk5 inhibitor, to prevent cellular death induced by NMDAR and D1R activation.
Paper: Dopaminergic and Glutamatergic Signaling Crosstalk in Huntington's Disease Neurodegeneration: The Role of p25/Cyclin-Dependent Kinase 5. Paola Paoletti, et al. J Neurosci. 2008 Oct 1;28(40):10090-10101. PMC6671267, F9
Pathway figure: Increased sensitivity of mutant huntingtin striatal cells to glutamate and dopamine receptor activation involves enhanced Cdk5 activity
